Pathway figure: Intricate signaling pathways involved in the smooth muscle cells in CTEPH
Paper: The Role of the Pulmonary Vascular Microenvironment in Chronic Thromboembolic Pulmonary Hypertension. Lu Sun, et al. Pulm Circ. 2025 Jul;15(3). PMC12314654, F4
Possible Homo sapiens genes, matched automatically to the figure's text: WNT5B, GAS5, MTOR, ATG7

Caption: Intricate signaling pathways involved in the smooth muscle cells in CTEPH. WNT5B influences mitochondrial dynamics, thereby affecting SMC phenotypic transformation. Rapamycin and PDGF act through mTOR to regulate proliferation, while also influencing autophagy via the GAS5 and miR‐382‐3p pathways. These interactions collectively contribute to the pathophysiology of CTEPH by affecting cell proliferation, migration, and phenotype
